AcrR regulon
Chloroflexus sp. Y-400-fl, RegPrecise 3

Biological process: Multidrug efflux; Multidrug resistance
Regulator family: TetR
Regulator locus tag: Chy400_3789, Chy400_1090
Regulog: AcrR - Chloroflexia
Regulator type: Transcription factor
Regulation mode: repressor
Size: 5 genes in 2 operons
Method: comparative genomics reconstruction; positions are relative to the first gene's start codon

Regulated operons:
- Cagg_0420. Site: AATACTTACCGACCGGTCGGTTGG at -54 (score 6.2). Genes: Cagg_0420 (Chy400_3788): Multidrug transporter, MFS superfamily.
- acrR-acrA-salX-salY. Site: ATTACTTACCGGTCGGTAAGAATT at -48 (score 6.9). Genes: acrR (Chy400_1090): Predicted transcriptional regulator of multidrug efflux transporter, TetR family; acrA (Chy400_1089): Probable multidrug efflux system from RND family, membrane fusion protein; salX (Chy400_1088): ABC transporter related protein SalX; salY (Chy400_1087): Putative cell division protein SalY.
